Curated chemical-gene interactions, Comparative Toxicogenomics Database
Organism: Rattus norvegicus

Interactions in context:
- the compound binds to and results in decreased activity of OPRL1 protein (PMID 10794074)

Compound: nociceptin (1-13)-NH2, Phe(1)-psi(CH2-NH)-Gly(2)- (MeSH C114149)
